Pathway figure: Therapeutic Potential of Dalbergia pinnata (Lour.) Prain Essential Oil in Alzheimer’s Disease: EEG Signal Analysis In Vivo, SH-SY5Y Cell Model In Vitro, and Network Pharmacology
Paper: The Therapeutic Potential of Dalbergia pinnata (Lour.) Prain Essential Oil in Alzheimer’s Disease: EEG Signal Analysis In Vivo, SH-SY5Y Cell Model In Vitro, and Network Pharmacology. Sheng Qin, et al. Biology (Basel). 2024 Jul;13(7). PMC11274073, F11
Automatic matches of the figure's words to Homo sapiens gene names (unchecked): JAK2, STAT3, IL6, IL6R, TYK2, STAT4, STAT1, STAT6

Caption: DPEO in JAK-STAT signaling pathway
